Reaction: malonyl-CoA + biochanin A 7-O-beta-D-glucoside = biochanin A 7-O-beta-D-glucoside 6''-O-malonate + CoA
Mass and charge balanced.
Compounds:
- malonyl-CoA (MNXM1106093; chebi:57384), C24H33N7O19P3S, charge -5, SMILES CC(C)(COP(=O)([O-])OP(=O)([O-])OC[C@H]1O[C@@H](N2C=NC3=C2N=CN=C3N)[C@H](O)[C@@H]1OP(=O)([O-])[O-])[C@@H](O)C(=O)NCCC(=O)NCCSC(=O)CC(=O)[O-]
- biochanin A 7-O-beta-D-glucoside (MNXM1371469; chebi:77804), C22H21O10, charge -1, SMILES COC1=CC=C(C2=COC3=CC(O[C@@H]4O[C@H](CO)[C@@H](O)[C@H](O)[C@H]4O)=CC([O-])=C3C2=O)C=C1
- biochanin A 7-O-beta-D-glucoside 6''-O-malonate (MNXM1369210; chebi:77876), C25H22O13, charge -2, SMILES COC1=CC=C(C2=COC3=CC(O[C@@H]4O[C@H](COC(=O)CC(=O)[O-])[C@@H](O)[C@H](O)[C@H]4O)=CC([O-])=C3C2=O)C=C1
- CoA (MNXM727276; chebi:57287), C21H32N7O16P3S, charge -4, SMILES CC(C)(COP(=O)([O-])OP(=O)([O-])OC[C@H]1O[C@@H](N2C=NC3=C2N=CN=C3N)[C@H](O)[C@@H]1OP(=O)([O-])[O-])[C@@H](O)C(=O)NCCC(=O)NCCS

The same reaction in each source database:
- KEGG: Biochanin A-beta-D-glucoside + Malonyl-CoA <=> Biochanin A 7-O-(6-O-malonyl-beta-D-glucoside) + CoA
- MetaCyc: malonyl-CoA + biochanin A-7-O-glucoside => biochanin A-7-O-glucoside-6''-malonate + coenzyme A
- Rhea: biochanin A 7-O-beta-D-glucoside + malonyl-CoA = biochanin A 7-O-beta-D-glucoside 6''-O-malonate + CoA
- ModelSEED: Malonyl-CoA + Biochanin A-beta-D-glucoside = CoA + Biochanin A 7-O-(6-O-malonyl-beta-D-glucoside)

Names: malonyl-CoA:isoflavone-7-O-beta-D-glucoside 6''-O-malonyltransferase; MAT-7; R06796; flavone (flavonol) 7-O-glycoside malonyltransferase; flavone/flavonol 7-O-beta-D-glucoside malonyltransferase; isoflavone-7-O-beta-glucoside 6''-O-malonyltransferase; malonyl-CoA:flavone/flavonol 7-O-glucoside malonyltransferase; malonyl-coenzyme A:flavone/flavonol-7-O-glycoside malonyltransferase; malonyl-coenzyme A:isoflavone 7-O-glucoside-6''-malonyltransferase
EC numbers: 2.3.1.115 (isoflavone-7-O-beta-glucoside 6''-O-malonyltransferase)
Source identifiers: KEGG R06796, MetaCyc RXN-4703, Rhea 15581, ModelSEED rxn04611
MetaNetX MNXR110541
